Protein complexes predicted from mass spectrometry experiments, hu.MAP 3.0, confidence level 1 of 6 (1 is the highest)
Organism: Homo sapiens
Each line gives the genes, then the name.

MSX1, CCN2, FOXF1, FOXF2 -> Complex 01600.1
CEBPA, CCDC183, TEDC1, ARHGEF12 -> Complex 01601.1
BHLHE40, HIVEP2, PDCD4, EGFLAM, USP37, RASSF3, STARD8, TRPV6, BTRC -> Complex 01602.1
TGFB1, TGFB3, TGFB2 -> Complex 01603.1
ZNF211, ZNF416 -> Complex 01604.1
ALDH16A1, DERA -> Complex 01605.1
MYH9, SYNPO -> Complex 01606.1
TUBA3E, OSGIN1, RPS6KA6 -> Complex 01607.1
PRSS23, COL5A2, COL5A1 -> Complex 01608.1
SLC34A2, CYBRD1, GPRC5A, ATP6V0A1, STOML2, ABCG2 -> Complex 01609.1
LTBP4, FBLN5 -> Complex 01610.1
MLXIP, MLXIPL, MLX -> Complex 01611.1
FAM13A, KNDC1, PPP2R3B -> Complex 01612.1
ZNF263, NFX1, VPS39 -> Complex 01613.1
ZNF616, RNF151, RPL3L -> Complex 01614.1
SH2D1A, PAGE2, TSLIG1 -> Complex 01615.1
YAP1, TEAD2, WWTR1, AMOTL2 -> Complex 01616.1
STXBP1, STXBP2, STX19, STXBP5L -> Complex 01617.1
HSF2BP, RNF135 -> Complex 01618.1
CNN3, CNN2 -> Complex 01619.1
BAZ1A, CAPN6 -> Complex 01620.1
FOXD2, MAGEA8, METTL16 -> Complex 01621.1
EREG, LGALS3 -> Complex 01622.1
INTS5, INTS7 -> Complex 01623.1
IL1R2, PRR30 -> Complex 01624.1
BHMT, BHMT2 -> Complex 01625.1
CYP3A4, CYP3A5 -> Complex 01626.1
RIPK1, RTL10 -> Complex 01627.1
MAPK14, RHBDF1, MKNK1, DUSP16, MKNK2 -> Complex 01628.1
COX7A2, NDUFAF7 -> Complex 01629.1
SDR39U1, EID1 -> Complex 01630.1
KHSRP, FUBP1 -> Complex 01631.1
ZNF76, GRHL1 -> Complex 01632.1
NDUFAB1, NDUFV2 -> Complex 01633.1
AARSD1, PARD6G, RHOJ -> Complex 01634.1
CNGA1, NKX6-2 -> Complex 01635.1
BNIP3L, BNIP3 -> Complex 01636.1
GTF3C1, GTF3C2, PNMA2, GTF3C5, GTF3C3 -> Complex 01637.1
XIRP2, PDE3A -> Complex 01638.1
DIPK1B, TXNDC15, PGAP6 -> Complex 01639.1
